MNXR179991: trans-2,3-didehydroacyl-CoA:NADP+ 4-oxidoreductase

Reaction: 3 ADP + NADP(+) + trans-2-Enoyl-CoA = a (2E,4E)-dienoyl-CoA + NADPH
Not balanced or not checked.
EC numbers: 1.3.1.34 (2,4-dienoyl-CoA reductase [(2E)-enoyl-CoA-producing])

The same reaction in each source database:
- ModelSEED rxn31680 (trans-2,3-didehydroacyl-CoA:NADP+ 4-oxidoreductase; R04319_c): NADP + 3 ADP + trans-2-Enoyl-CoA = NADPH + trans,trans-2,3,4,5-Tetradehydroacyl-CoA
